ANKRD13C-DT
Organism: Homo sapiens
Identifier: Q9XRX5
Protein name: Putative uncharacterized protein ANKRD13C-DT

Regulation collected from pathway and interaction resources:
1. AR (Androgen receptor) regulates transcription of ANKRD13C-DT [HTRIdb; PMID 20610535]
2. Binding partners, no direction known: NMI [HPRD, HuRI, InnateDB, IntAct, SPIKE; PMID 16189514, 25416956]

Intercellular roles and location: intracellular